Organism: Homo sapiens

Ligands in cell-cell communication lists:
1. DSC2 (Desmocollin-2): listed by NicheNet v1; predicted
2. DSG2 (Desmoglein-2): listed by NicheNet v1; predicted
3. JAG2 (Protein jagged-2): listed by NicheNet v1; predicted
4. MANF (Mesencephalic astrocyte-derived neurotrophic factor): listed by NicheNet v1; predicted
5. NENF (Neudesin): listed by NicheNet v1; predicted
6. PCDH7 (Protocadherin-7): listed by NicheNet v1; predicted

Receptor: SEC63
Protein name: Translocation protein SEC63 homolog